Organism: Mycoplasma genitalium G37
Source: MgenCyc 16.0

The pathway described above is: UDP-glucose conversion

Identifier: P61_PWY
Pathway class: Pathway
